EC 3.4.21.12: alpha-lytic endopeptidase

Other names: alpha-lytic protease
Class: Hydrolases (EC 3.-.-.-) > Acting on peptide bonds (peptidases) (EC 3.4.-.-) > Serine endopeptidases (EC 3.4.21.-)
Reaction catalysed:
- Preferential cleavage: Ala-|-Xaa, Val-|-Xaa in bacterial cell walls, elastin and other proteins
Comments:
- Belongs to peptidase family S1E.

Swiss-Prot proteins (3 in 3 organisms):
- Achromobacter lyticus: P27459
- Lysobacter enzymogenes: alpha-LP (P00778)
- Lysobacter sp. (strain XL1): P85142
